Pathway figure: Pathogenic mechanisms of EBV in thyroid cancer
Paper: Epstein–Barr virus in thyroid disease: an integrated immunovirological perspective. Zhengda Wang, et al. Front Immunol. 2025;16(NA). PMC12602404, F2
Text mining of the figure suggests these Homo sapiens genes: TP53, NRAS, TG

Caption: The pathogenic mechanisms of EBV in thyroid cancer. The central portion of the figure highlights EBV infection of thyroid follicular epithelial cells and tumor-infiltrating B cells, with high expression of viral markers such as EBER, EBNA1, LMP1, and LMP2 detected in thyroid cancer tissues. The left panel illustrates EBV-mediated remodeling of the tumor microenvironment. By inducing inflammatory cytokines such as IL-6, TNF-α, and TGF-β, EBV promotes chronic inflammation and facilitates the infiltration of regulatory T cells and M2-polarized macrophages. This immunosuppressive environment weakens host immune surveillance and contributes to tissue disorganization. The right panel depicts how EBV activates key oncogenic pathways through its latent and lytic proteins. LMP1 stimulates NF-κB signaling and upregulates Twist, driving epithelial–mesenchymal transition and enhancing tumor invasiveness. LMP2 activates the PI3K/AKT pathway, promoting cell survival and drug resistance. EBNA2 interferes with tumor suppressor genes such as TP53 and NRAS, contributing to tumor dedifferentiation. ZEBRA impairs T cell activation, facilitating immune evasion. In addition, EBV may promote the transition from autoimmune thyroid diseases to thyroid cancer, underscoring its bridging role in inflammation-driven tumorigenesis
